Biotransformation rule bt0341: 2-Methyl or 2,3-unsubstituted-alkyl-CoA derivative -> 2,3-Didehydroalkyl-CoA derivative (EAWAG-BBD)

Aerobic Likelihood: Likely
EAWAG-BBD Reaction(s):
- Adipyl-CoA (CC(C)(COP(O)(=O)OP(O)(=O)OCC1OC(C(O)C1OP(O)(O)=O)n1cnc2c(N)ncnc12)C(O)C(=O)NCCC(=O)NCCSC(=O)CCCCC([O-])=O) + FAD => 5-Carboxy-2-pentenoyl-CoA (CC(C)(COP(O)(=O)OP(O)(=O)OCC1OC(C(O)C1OP(O)(O)=O)n1cnc2c(N)ncnc12)C(O)C(=O)NCCC(=O)NCCSC(=O)\C=C\CCC([O-])=O) + FADH2; catalysed by enoyl-CoA reductase (EC 1.3.99.-); reference: Campbell JW, Morgan-Kiss RM, Cronan JE Jr. Mol Microbiol (2003) 47(3): 793-805.
- Glutaryl-CoA (CC(C)(COP(O)(=O)OP(O)(=O)OC[C@H]1O[C@H]([C@H](O)[C@@H]1OP(O)(O)=O)n1cnc2c(N)ncnc12)[C@@H](O)C(=O)NCCC(=O)NCCSC(=O)CCCC([O-])=O) + FAD => Glutaconyl-CoA (CC(C)(COP(O)(=O)OP(O)(=O)OC[C@H]1O[C@H]([C@H](O)[C@@H]1OP(O)(O)=O)n1cnc2c(N)ncnc12)[C@@H](O)C(=O)NCCC(=O)NCCSC(=O)\C=C\CC([O-])=O) + FADH2; catalysed by glutaryl-CoA dehydrogenase (EC 1.3.8.6); reference: Hartel U, Eckel E, Koch J, Fuchs G, Linder D, Buckel W. Arch Microbiol (1993) 159(2): 174-81.
- 5-Methylhex-4-enoyl-CoA (CC(C)=CCCC(=O)SCCNC(=O)CCNC(=O)C(O)C(C)(C)COP(O)(=O)OP(O)(=O)OCC1OC(C(O)C1OP(O)(O)=O)n1cnc2c(N)ncnc12) + FAD => (2E)-5-Methylhexa-2,4-dienoyl-CoA (CC(C)=C\C=C\C(=O)SCCNC(=O)CCNC(=O)[C@H](O)C(C)(C)COP(O)(=O)OP(O)(=O)OC[C@H]1O[C@H]([C@H](O)[C@@H]1OP(O)(O)=O)n1cnc2c(N)ncnc12) + FADH2; catalysed by enoyl-CoA reductase (EC 1.3.99.-); reference: Aguilar JA, Zavala AN, Diaz-Perez C, Cervantes C, Diaz-Perez AL, Campos-Garcia J. Appl Environ Microbiol (2006) 72(3): 2070-9.
- 2-Methylhexanoyl-CoA (CCCCC(C)C(=O)SCCNC(=O)CCNC(=O)[C@H](O)C(C)(C)COP(O)(=O)OP(O)(=O)OC[C@H]1O[C@H]([C@H](O)[C@@H]1OP(O)(O)=O)n1cnc2c(N)ncnc12) => 2-Methylhex-2-enoyl-CoA (CCC\C=C(/C)C(=O)SCCNC(=O)CCNC(=O)[C@H](O)C(C)(C)COP(O)(=O)OP(O)(=O)OC[C@H]1O[C@H]([C@H](O)[C@@H]1OP(O)(O)=O)n1cnc2c(N)ncnc12) + 2H+ + 2e-; catalysed by 2-methylhexanoyl-CoA dehydrogenase (EC 1.3.99.-); reference: Wilkes H, Rabus R, Fischer T, Armstroff A, Behrends A, Widdel F. Arch Microbiol (2002) 177(3): 235-43.
- 4-Methyloctanoyl-CoA (CCCCC(C)CCC(=O)SCCNC(=O)CCNC(=O)C(O)C(C)(C)COP(O)(=O)OP(O)(=O)OCC1OC(C(O)C1OP(O)(O)=O)n1cnc2c(N)ncnc12) => 4-Methyloct-2-enoyl-CoA (CCCCC(C)\C=C\C(=O)SCCNC(=O)CCNC(=O)[C@H](O)C(C)(C)COP(O)(=O)OP(O)(=O)OC[C@H]1O[C@H]([C@H](O)[C@@H]1OP(O)(O)=O)n1cnc2c(N)ncnc12) + 2H+ + 2e-; catalysed by 4-methyloctanoyl-CoA dehydrogenase (EC 1.3.-.-); reference: Wilkes H, Rabus R, Fischer T, Armstroff A, Behrends A, Widdel F. Arch Microbiol (2002) 177(3): 235-43.
- Pimeloyl-CoA (CC(C)(COP(O)(=O)OP(O)(=O)OCC1OC(C(O)C1OP(O)(O)=O)n1cnc2c(N)ncnc12)C(O)C(=O)NCCC(=O)NCCSC(=O)CCCCCC([O-])=O) + NAD+ => 2,3-Didehydro-pimeloyl-CoA (CC(C)(COP(O)(=O)OP(O)(=O)OC[C@H]1O[C@H]([C@H](O)[C@@H]1OP(O)(O)=O)n1cnc2c(N)ncnc12)[C@@H](O)C(=O)NCCC(=O)NCCSC(=O)\C=C\CCCC([O-])=O) + NADH + H+; catalysed by pimeloyl-CoA dehydrogenase (EC 1.3.1.62); reference: Gallus C, Schink B. Microbiology (1994) 140 ( Pt 2): 409-16.
- 3-(4-Sulfophenyl)butyrate-CoA (CC(CC(=O)SCCNC(=O)CCNC(=O)[C@H](O)C(C)(C)COP(O)(=O)OP(O)(=O)OC[C@H]1O[C@H]([C@H](O)[C@@H]1OP(O)(O)=O)n1cnc2c(N)ncnc12)c1ccc(cc1)S([O-])(=O)=O) + NAD+ => 3-(4-Sulfophenyl)butyrate enoyl-CoA (C\C(=C\C(=O)SCCNC(=O)CCNC(=O)C(O)C(C)(C)COP([O-])(=O)OP([O-])(=O)OCC1OC(C(O)C1OP([O-])([O-])=O)n1cnc2c(N)ncnc12)c1ccc(cc1)S([O-])(=O)=O) + NADH + H+; catalysed by 3-(4-sulfophenyl)butyrate-CoA dehydrogenase (EC 1.3.-.-); reference: Schleheck D, von Netzer F, Fleischmann T, Rentsch D, Huhn T, Cook AM, Kohler HP. Appl Environ Microbiol (2010) 76(1): 196-202.
- 2,4,4-Trimethylpentanoyl-CoA (CC(CC(C)(C)C)C(=O)SCCNC(=O)CCNC(=O)C(O)C(C)(C)COP(O)(=O)OP(O)(=O)OCC1OC(C(O)C1OP(O)(O)=O)n1cnc2c(N)ncnc12) => 2,4,4-Trimethylpent-2-enoyl-CoA (C\C(=C/C(C)(C)C)C(=O)SCCNC(=O)CCNC(=O)[C@H](O)C(C)(C)COP(O)(=O)OP(O)(=O)OC[C@H]1O[C@H]([C@H](O)[C@@H]1OP(O)(O)=O)n1cnc2c(N)ncnc12) + 2H+ + 2e-; catalysed by 2,4,4-trimethylpentanoyl-CoA dehydrogenase (EC 1.3.-.-); reference: Solano-Serena F, Marchal R, Heiss S, Vandecasteele JP. J Appl Microbiol (2004) 97(3): 629-39.
Comments:
This rule is part of the beta oxidation super rule.
Similarities:
bt0180: 2-unsubstituted-3-Methyl-alkyl-CoA derivative --> 2,3-Didehydroalkyl-CoA derivative